SBML model, repository sybila/biodivine-boolean-models: Glucose Repression Signaling 2009 (part 1 of 2)

Publication: PMID 19144179

Background In the yeast Saccharomyces cerevisiae, the presence of high levels of glucose leads to an array of down-regulatory effects known as glucose repression. This process is complex due to the presence of feedback loops and crosstalk between different pathways, complicating the use of intuitive approaches to analyze the system. Results We established a logical model of yeast glucose repression, formalized as a hypergraph. The model was constructed based on verified regulatory interactions and it includes 50 gene transcripts, 22 proteins, 5 metabolites and 118 hyperedges. We computed the logical steady states of all nodes in the network in order to simulate wildtype and deletion mutant responses to different sugar availabilities. Evaluation of the model predictive power was achieved by comparing changes in the logical state of gene nodes with transcriptome data. Overall, we observed 71% true predictions, and analyzed sources of errors and discrepancies for the remaining. Conclusion Though the binary nature of logical (Boolean) models entails inherent limitations, our model constitutes a primary tool for storing regulatory knowledge, searching for incoherencies in hypotheses and evaluating the effect of deleting regulatory elements involved in glucose repression.

Compartments: extracellular; cytosol

Species
- GAL11: symbol S_8; in extracellular; fixed. Transcription factor, part of the mediator complex Mediator of RNA polymerase II transcription subunit 15
- YCK1_2: symbol S_9; in extracellular; fixed. Represents two genes: Casein kinase I homolog 1
- glucose_ext: symbol S_11; in extracellular; fixed. Extracellular D-glucose PubChem ID: 5793 Molecular Formula: C
- REG1: symbol S_15; in extracellular; fixed. cAMP-dependent protein kinase regulatory subunit Reg1 is the regulatory subunit that targets Glc7 to dephosphorylation of Snf1 UniProt ID: P07278
- RGT1: symbol S_18; in extracellular; fixed. Represents the gene of: Glucose transport transcription regulator RGT1 Transcription factor UniProt ID: P32862
- MIG1: symbol S_20; in extracellular; fixed. Transcription factor UniProt ID: P27705
- GAL80: symbol S_21; in extracellular; fixed
- STD1: symbol S_27; in extracellular; fixed
- GLC7: symbol S_29; in extracellular; fixed. Serine/threonine-protein phosphatase PP1-2 Glc7 is protein phosphatase 1
- SNF1: symbol S_32; in extracellular; fixed. Represents the gene: Carbon catabolite-derepressing protein kinase UniProt ID: P06782
- galactose_ext: symbol S_34; in extracellular; fixed. external galactose
- RGT2: symbol S_42; in extracellular; fixed. Represents the gene: High-affinity glucose transporter RGT2 Plasma membrane glucose sensor, hexotransporter homologue
- GRR1: symbol S_51; in extracellular; fixed. Represents the gene: SCF E3 ubiquitin ligase complex F-box protein GRR1 F-box protein, component of the SCF ubiquitin ligase
- SNF4: symbol S_52; in extracellular; fixed. Represents the gene: 5'-AMP-activated protein kinase subunit gamma UniProt ID: P12904
- GAL2: symbol S_53; in extracellular; fixed. Galactose permease UniProtKB ID: P13181
- maltose_ext: symbol S_57; in extracellular; fixed. Extracellular maltose
- MALT: symbol S_58; in extracellular; fixed. Maltose permease genes (MAL21, MAL41, MAL61, MAL31, MAL11)
- SNF3: symbol S_66; in extracellular; fixed. Represents the gene: High-affinity glucose transporter SNF3 Plasma membrane\
- Gal80p: symbol S_1; in cytosol; initial 0; levels 0-1. Protein of Inhibitor of GAL4 transcription factor
- GAL1: symbol S_2; in cytosol; initial 0; levels 0-1. Galactokinase, posttranslational regulator of Gal80
- JEN1: symbol S_3; in cytosol; initial 0; levels 0-1. Lactate permease Carboxylic acid transporter protein homolog UniProt AccessionID: P3603
- FBP1: symbol S_4; in cytosol; initial 0; levels 0-1. Fructose-1,6-bisphosphatase
- HXT8: symbol S_5; in cytosol; initial 0; levels 0-1. Hexose transporter HXT8 UniProt ID: P40886 Gene Name: HXT8
- Cat8p: symbol S_6; in cytosol; initial 0; levels 0-1. Regulatory protein CAT8 Transcriptional
- Mig2p: symbol S_7; in cytosol; initial 0; levels 0-1. Represents the transcription factor: Regulatory protein MIG2 UniProt ID: P53035
- Gal3p: symbol S_10; in cytosol; initial 0; levels 0-1. Protein of Regulator that mediates galactose induced inhibition of Gal80
- SIP4: symbol S_12; in cytosol; initial 0; levels 0-1. Transcriptional activator of the gene SIP4 UniProt ID:P46954
- SUC2: symbol S_13; in cytosol; initial 0; levels 0-1. Invertase 2 Gene Name: SUC2 UniProt ID: P00724 The invertase catalyzes the hydro
- MALR: symbol S_14; in cytosol; initial 0; levels 0-1. Transcriptional activator of MAL genes (MAL23, MAL43, MAL63, MAL33, MAL13) MAL23
- ACS1: symbol S_16; in cytosol; initial 0; levels 0-1. Acetyl-coA synthetase isoenzyme
- Sip4p: symbol S_17; in cytosol; initial 0; levels 0-1. Regulatory protein of gene Transcript SIP4 UniProt ID: N1P0T7
- SFC1: symbol S_19; in cytosol; initial 0; levels 0-1. Gene transcript of Succinatefumarate mitochondrial transporter
- Gal4p: symbol S_22; in cytosol; initial 0; levels 0-1. Regulatory protein of transcription factor, activator of GAL genes
- Snf3p: symbol S_23; in cytosol; initial 0; levels 0-1. Represents the protein: High-affinity glucose transporter SNF3 Plasma membrane glucose sensor, hexotransporter homologue
- SCF_grr1: symbol S_24; in cytosol; initial 0; levels 0-1. Represents the protein: SCF E3 ubiquitin ligase complex F-box protein GRR1 F-box protein, component of the SCF ubiquitin ligase
- GAL4: symbol S_25; in cytosol; initial 0; levels 0-1. Transcription factor, activator of GAL genes
- Rgt1p: symbol S_26; in cytosol; initial 0; levels 0-1. Represents: Glucose transport transcription regulator RGT1 Transcription factor UniProt ID: P32862
- galactose_int: symbol S_28; in cytosol; initial 0; levels 0-1. internal galactose
- GAL7: symbol S_30; in cytosol; initial 0; levels 0-1. Galactose-1-phosphate uridyltransferase
- IDP2: symbol S_31; in cytosol; initial 0; levels 0-1. Cytoplasmic, NADP dependent isocitrate dehydrogenase
- MLS1: symbol S_33; in cytosol; initial 0; levels 0-1. Gene for regulatory protein transcript Malate synthase UniProt ID: P30952 NCBI gene ID:
- GAL3: symbol S_35; in cytosol; initial 0; levels 0-1. Regulator that mediates galactose induced inhibition of Gal80
- Gal11p: symbol S_36; in cytosol; initial 0; levels 0-1. RNA polymerase II transcription cofactor activity protein
- HXT3: symbol S_37; in cytosol; initial 0; levels 0-1. Low-affinity glucose transporter HXT3 UniProt ID: P32466 Gene Name: HXT3
- Mig3p: symbol S_38; in cytosol; initial 0; levels 0-1. Represents the transcription factor: Transcription corepressor MIG3
- GAL5: symbol S_39; in cytosol; initial 0; levels 0-1. Phosphoglucomutase 2 UniProt AccessionID: P37012
- Yck1p: symbol S_40; in cytosol; initial 0; levels 0-1. Casein kinase I homolog 1 UniProt ID: P23291 Gene Name: YCK1
- ICL1: symbol S_41; in cytosol; initial 0; levels 0-1. Isocitrate lyase UniProt AccessionID: P28240
- Rgt2p: symbol S_43; in cytosol; initial 0; levels 0-1. Represents: High-affinity glucose transporter RGT2 Plasma membrane glucose sensor, hexotransporter homologue